Pathway figure: Acute hypoxia triggers signaling pathways that lead to HIF-1 activation and monocyte responses
Paper: HIF-1α as a Central Regulator of Monocyte Responses to Hypoxia. Nadia Lampiasi, et al. Biology (Basel). 2026 Feb;15(3). PMC12896988, F4
Possible Homo sapiens genes, matched automatically to the figure's text: IRF6, MAPK1, MAPK3, MAPK11, MAPK12, MAPK13, MAPK14, MAPK8, MAPK9, MAPK10, PRRT2, PRKCA, PRKCB, PRKCD, PRKCE, PRKCG, PRKCH, PRKCI, PRKCQ, PRKCZ, PRKD3, MAP2K3, MAP2K4, MAP2K5, MAP2K6, MAP2K7, MAP2K1, MAP2K2, HIF1A, TNF, SETD2, NFKB1, RELA, RELB, REL, NFKB2, IL1B

Caption: Acute hypoxia triggers signaling pathways that lead to HIF-1 activation and monocyte responses. PKC and MAPK/MAP2K pathways stimulated by inflammatory cues, like LPS, promote the stabilization and activation of cytoplasmic HIF-1α. Reactive oxygen species (ROS) enhance this response. PKC enhances NF-ĸB activation. Activated HIF-1α moves to the nucleus and forms a transcription factor complex with HIF-1β, regulating target genes expression such as TNFA and IL1B
